Organism: Saccharomyces cerevisiae S288C
Source: YMDB

Reactions of these enzymes among the pathway's metabolites:
1. Isocitric acid + NADP => Carbon dioxide + hydron + NADPH + Oxoglutaric acid; enzyme: Isocitrate dehydrogenase [NADP] (IDP3), Isocitrate dehydrogenase [NADP], mitochondrial (IDP1), Isocitrate dehydrogenase [NADP] cytoplasmic (IDP2)
2. Ammonia + NADPH + hydron + Oxoglutaric acid => water + NADP + L-Glutamic acid; enzyme: NADP-specific glutamate dehydrogenase 2 (GDH3), NADP-specific glutamate dehydrogenase 1 (GDH1)
3. Ammonia + L-Glutamic acid + Adenosine triphosphate => L-Glutamine + ADP + phosphate; enzyme: Glutamine synthetase (GLN1)
4. L-Aspartic acid + water + Adenosine triphosphate + L-Glutamine => L-Asparagine + hydron + Adenosine monophosphate + L-Glutamic acid + Pyrophosphate; enzyme: Asparagine synthetase [glutamine-hydrolyzing] 1 (ASN1), Asparagine synthetase [glutamine-hydrolyzing] 2 (ASN2)
5. Ammonia + L-Glutamic acid + Adenosine triphosphate => L-Glutamine + Adenosine diphosphate + Phosphate; enzyme: Glutamine synthetase (GLN1)
6. L-Glutamine + Oxoglutaric acid + hydron + NADH => L-Glutamic acid + NAD; enzyme: Glutamate synthase [NADH] (GLT1)

Proteins:
Glutamine synthetase (GLN1, YPR035W, P32288); Asparagine synthetase [glutamine-hydrolyzing] 1 (ASN1, YPR145W, P49089); Glutamate synthase [NADH] (GLT1, YDL171C, Q12680); Asparagine synthetase [glutamine-hydrolyzing] 2 (ASN2, YGR124W, P49090); Putative nitronate monooxygenase (YJR149W, P47177); Isocitrate dehydrogenase [NADP] (IDP3, YNL009W, P53982); Isocitrate dehydrogenase [NADP], mitochondrial (IDP1, YDL066W, P21954); Isocitrate dehydrogenase [NADP] cytoplasmic (IDP2, YLR174W, P41939); Cystathionine gamma-lyase (CYS3, YAL012W, P31373); NAD-specific glutamate dehydrogenase (GDH2, YDL215C, P33327); L-asparaginase 2 (ASP3-1, YLR155C, P11163); NADP-specific glutamate dehydrogenase 2 (GDH3, YAL062W, P39708); Aminomethyltransferase, mitochondrial (GCV1, YDR019C, P48015); L-asparaginase 1 (ASP1, YDR321W, P38986); NADP-specific glutamate dehydrogenase 1 (GDH1, YOR375C, P07262); Cystathionine beta-lyase (STR3, YGL184C, P53101); Putative cystathionine beta-lyase (IRC7, YFR055W, P43623); Carbonic anhydrase (NCE103, YNL036W, P53615)

Metabolites:
L-Glutamine; Glycine; Isocitric acid; Carbamoylphosphate; Ammonia; Adenosine triphosphate; NAD; Nitrite; NADH; Oxoglutaric acid; L-Asparagine; L-Glutamic acid; Carbonic acid; Formic acid; NADPH; NADP; hydron; water; L-Aspartic acid; phosphate; Carbon dioxide; ADP; Nitrate; no; formate

Pathway: Nitrogen metabolism (PW002504)